Organism: Homo sapiens
Category: Protein Pathway / Immunological; Pathogen-Activated Signaling; Gene Regulatory; Cellular Response

## Description
Toll-like receptors (TLRs) are a type of pattern recognition receptor that spans the cell membrane and recognizes conserved microbial molecules. TLRs get their name from the toll gene in Drosophila, which produces a protein that is similar in structure to TLR proteins. Each TLR is able to recognize specific unique molecules associated with pathogens, including lipoproteins, lipopolysaccharides, double stranded RNA, flagellin and others. Recognition of pathogen molecules allows the immune system to detect extracellular pathogens. TLR2 can form heterodimers on the surface of the cell's plasma membrane with either TLR1 or TLR6. These dimers, along with another protein known as CD14 as a cofactor, can detect different microbial lipoproteins. Following binding of lipoproteins to these complexes, they activate a protein known as myeloid differentiation primary response protein (MyD88). MyD88 then joins with interleukin-1 receptor-associated kinase 1 (IRAK1) to form a complex. TLR4 is another TLR that detects lipopolysaccharides (LPS) that make up the outer membrane of Gram-negative bacteria. It associates with two other proteins, monocyte differentiation antigen CD14, and lymphocyte antigen 96 (MD2), which allow it to better bind LPS. Once LPS has bound to the complex, it activates signalling to the toll/interleukin-1 receptor domain-containing adaptor protein (TIRAP) and Toll-interacting protein (TOLLIP), which then recruit MyD99 and IRAK1 to the TLR on the cell surface. Other TLRs have slightly more simple pathways, including TLR9, which recognizes CpG-DNA, which is a section of DNA with a cytosine followed by a guanine and are found commonly in pathogen genomes. TLRs 3 and 8 both recognize double stranded RNA, which is found in some viruses. TLR7 recognizes single stranded RNA from internalized viral genomes, and can also be activated by the drug Imiquimod, sold as Aldara. Imiquimod is used to treat genital warts , actinic keratosis and basal cell carcinoma by activating the immune system in the area it was applied. Finally, TLR5 recognizes the bacterial flagellin proteins. When any of these substances bind their respective TLRs, the TLRs signal to the MyD88 and IRAK1 complex. After any of these activation mechanisms occurs, the IRAK protein, which is a kinase, phosphorylates and activates TNF receptor-associated factor 6 (TRAF6). TRAF6 then interacts with the evolutionarily conserved signaling intermediate in Toll pathway (ECSIT). ECSIT then activates mitogen-activated protein kinase kinase kinase 1 (MAP3K1). This then phosphorylates the IKK complex, comprised of inhibitors of nuclear factor kappa-B kinase subunits alpha and beta (IKKA and IKKB), as well as its regulatory subunit, NF-kappa-B essential modulator (NEMO). Another pathway starting with the activation of TRAF6 leads to this same point. First, TRAF6 activates a complex consisting of mitogen-activated protein kinase kinase kinase 7 (MAP3K7), as well as TGF-beta-activated kinase 1 (TAK1) and MAP3K7-binding proteins 1, 2 and 3. This complex can then activate dual specificity mitogen-activated protein kinase kinase 4 (MAP2K4), which then phosphorylates mitogen-activated protein kinase 8 (MAPK8) in the cell nucleus. Alternately, the TAK1 and MAP3K7-binding complex can phosphorylate and activate mitogen-activated protein kinase 14 (MAPK14), which then phosphorylates the IKK complex. NF-kappa-B is a transcription factor that is inhibited by NF-kappa-B inhibitor alpha, which binds to it and blocks its nuclear localization sequence, holding it in the cytoplasm rather than allowing it to enter the nucleus and transcribe the DNA. However, the IKK complex is able to phosphorylate the inhibitor, removing it and allowing nuclear factor NF-kappa-B p105 subunit and transcription factor p65 to enter the nucleus to transcribe DNA and allow the appropriate immune response for the stimulus to be activated.

## Proteins
Toll-like receptor 9 (TLR9, Q9NR96); TGF-beta-activated kinase 1 and MAP3K7-binding protein 1 (TAB1, Q15750); TGF-beta-activated kinase 1 and MAP3K7-binding protein 2 (TAB2, Q9NYJ8); Inhibitor of nuclear factor kappa-B kinase subunit beta (IKBKB, O14920); Liproproteins; Toll-like receptor 8 (TLR8, Q9NR97); Toll-like receptor 5 (TLR5, O60602); Flagellin (fliC, P04949); Toll-like receptor 7 (TLR7, Q9NYK1); Toll-like receptor 3 (TLR3, O15455); Dual specificity mitogen-activated protein kinase kinase 4 (MAP2K4, P45985); Transcription factor p65 (RELA, Q04206); NF-kappa-B essential modulator (IKBKG, Q9Y6K9); Nuclear factor NF-kappa-B p105 subunit (NFKB1, P19838); Toll/interleukin-1 receptor domain-containing adapter protein (TIRAP, P58753); Toll-like receptor 2 (TLR2, O60603); Toll-like receptor 1 (TLR1, Q15399); Myeloid differentiation primary response protein MyD88 (MYD88, Q99836); Mitogen-activated protein kinase kinase kinase 7 (MAP3K7, O43318); Evolutionarily conserved signaling intermediate in Toll pathway, mitochondrial (ECSIT, Q9BQ95); TNF receptor-associated factor 6 (TRAF6, Q9Y4K3); Interleukin-1 receptor-associated kinase 1 (IRAK1, P51617); Toll-like receptor 6 (TLR6, Q9Y2C9); Toll-interacting protein (TOLLIP, Q9H0E2); Lymphocyte antigen 96 (LY96, Q9Y6Y9); Monocyte differentiation antigen CD14 (CD14, P08571); TGF-beta-activated kinase 1 and MAP3K7-binding protein 3 (TAB3, Q8N5C8); NF-kappa-B inhibitor alpha (NFKBIA, P25963); Mitogen-activated protein kinase kinase kinase 1 (MAP3K1, Q13233); Toll-like receptor 4 (TLR4, O00206); Inhibitor of nuclear factor kappa-B kinase subunit alpha (CHUK, O15111); Mitogen-activated protein kinase 14 (MAPK14, Q16539); Mitogen-activated protein kinase 8 (MAPK8, P45983)

## Metabolites
Imiquimod; LPS core

## Reactions
1. NFKBIA, NFKB1, RELA complex (NFKB1, NFKBIA, RELA) => NFKB1,RELA complex (NFKB1, RELA) + NF-kappa-B inhibitor alpha (NFKBIA); in Cytoplasm

## Regulation
Liproproteins activates (+) TLR2,6 (TLR6, TLR2)
Liproproteins activates (+) Monocyte differentiation antigen CD14 (CD14)
Monocyte differentiation antigen CD14 (CD14) activates (+) TLR2,6 (TLR6, TLR2)
Monocyte differentiation antigen CD14 (CD14) activates (+) TLR1,2 (TLR1, TLR2)
Liproproteins activates (+) TLR1,2 (TLR1, TLR2)
TLR2,6 (TLR6, TLR2) activates (+) MYD88,IRAK (myddosome) (MYD88, IRAK1)
TLR1,2 (TLR1, TLR2) activates (+) MYD88,IRAK (myddosome) (MYD88, IRAK1)
LPS core activates (+) [Toll-like receptor 4:Lymphocyte antigen 96]
MYD88,IRAK (myddosome) (MYD88, IRAK1) activates (+) TNF receptor-associated factor 6 (TRAF6)
Monocyte differentiation antigen CD14 (CD14) activates (+) [Toll-like receptor 4:Lymphocyte antigen 96]
LPS core activates (+) Monocyte differentiation antigen CD14 (CD14)
[Toll-like receptor 4:Lymphocyte antigen 96] activates (+) [Toll/interleukin-1 receptor domain-containing adapter protein:Toll-interacting protein]
CpG-DNA  activates (+) Toll-like receptor 9 (TLR9)
[Toll/interleukin-1 receptor domain-containing adapter protein:Toll-interacting protein] activates (+) MYD88,IRAK (myddosome) (MYD88, IRAK1)
Double-Stranded RNA activates (+) Toll-like receptor 3 (TLR3)
Imiquimod activates (+) Toll-like receptor 7 (TLR7)
Double-Stranded RNA activates (+) Toll-like receptor 8 (TLR8)
Flagellin (fliC) activates (+) Toll-like receptor 5 (TLR5)
Toll-like receptor 3 (TLR3) activates (+) MYD88,IRAK (myddosome) (MYD88, IRAK1)
Toll-like receptor 9 (TLR9) activates (+) MYD88,IRAK (myddosome) (MYD88, IRAK1)
Toll-like receptor 7 (TLR7) activates (+) MYD88,IRAK (myddosome) (MYD88, IRAK1)
Toll-like receptor 8 (TLR8) activates (+) MYD88,IRAK (myddosome) (MYD88, IRAK1)
Toll-like receptor 5 (TLR5) activates (+) MYD88,IRAK (myddosome) (MYD88, IRAK1)
Evolutionarily conserved signaling intermediate in Toll pathway, mitochondrial (ECSIT) activates (+) Mitogen-activated protein kinase kinase kinase 1 (MAP3K1) without Magnesium
TNF receptor-associated factor 6 (TRAF6) activates (+) Evolutionarily conserved signaling intermediate in Toll pathway, mitochondrial (ECSIT)
Inhibitor of nuclear factor kappa-B kinase (IKBKB, CHUK, IKBKG) activates (+) NFKBIA, NFKB1, RELA complex (NFKB1, NFKBIA, RELA)
Mitogen-activated protein kinase kinase kinase 1 (MAP3K1) without Magnesium activates (+) Inhibitor of nuclear factor kappa-B kinase (IKBKB, CHUK, IKBKG)
TNF receptor-associated factor 6 (TRAF6) activates (+) [Mitogen-activated protein kinase kinase kinase 7:TAB Complex]
Mitogen-activated protein kinase kinase kinase 14 activates (+) Inhibitor of nuclear factor kappa-B kinase (IKBKB, CHUK, IKBKG)
[Mitogen-activated protein kinase kinase kinase 7:TAB Complex] activates (+) Mitogen-activated protein kinase kinase kinase 14
[Mitogen-activated protein kinase kinase kinase 7:TAB Complex] activates (+) Dual specificity mitogen-activated protein kinase kinase 4 (MAP2K4) and Phosphate
Dual specificity mitogen-activated protein kinase kinase 4 (MAP2K4) and Phosphate activates (+) Mitogen-activated protein kinase 8 (MAPK8) without Magnesium

## References
PMID 25309543, PMID 3385210, PMID 2453848, PMID 2472171, PMID 11441107, PMID 16880211, PMID 19362712, PMID 10231569, PMID 18810425

Pathway: Toll-Like Receptor Pathway 2 (SMP0069593, PW070606)